Relations of Homo sapiens MIR4291 in Comparative Toxicogenomics Database, through Pathway Commons

MIR4291 is affected by cyclosporin A [PMID 27989131]; hydrogen peroxide [PMID 26339600]; paraquat [PMID 25314302].